Transcription factor: TOP2B (DNA topoisomerase II beta)
Species: Homo sapiens
Database: TRRUST v2
Content: regulatory links found by sentence-based text mining and checked by hand

Activated targets (1):
- RUNX1 (RUNX family transcription factor 1): PMID 24327541
